Cld1p (UniProt N1P9W4) (part 13 of 13)

Organism: Saccharomyces cerevisiae S288C

Metabolites
CL(14:1(9Z)/15:1(9Z)/15:1(9Z)/20:0); CL(14:1(9Z)/15:1(9Z)/15:1(9Z)/20:1(11Z)); CL(14:1(9Z)/15:1(9Z)/15:1(9Z)/20:1(13Z)); CL(14:1(9Z)/15:1(9Z)/15:1(9Z)/22:0); CL(14:1(9Z)/15:1(9Z)/15:1(9Z)/22:1(11Z)); CL(14:1(9Z)/15:1(9Z)/15:1(9Z)/22:1(9Z)); CL(14:1(9Z)/15:1(9Z)/15:1(9Z)/24:0); CL(14:1(9Z)/15:1(9Z)/15:1(9Z)/24:1(11Z)); CL(14:1(9Z)/15:1(9Z)/15:1(9Z)/24:1(9Z)); CL(14:1(9Z)/15:1(9Z)/15:1(9Z)/26:0); CL(14:1(9Z)/15:1(9Z)/15:1(9Z)/26:1(11Z)); CL(14:1(9Z)/15:1(9Z)/15:1(9Z)/26:1(9Z)); CL(14:1(9Z)/15:1(9Z)/15:1(9Z)/28:0); CL(14:1(9Z)/15:1(9Z)/15:1(9Z)/28:1(11Z)); CL(14:1(9Z)/15:1(9Z)/15:1(9Z)/28:1(9Z)); CL(14:1(9Z)/15:1(9Z)/16:0/23:1(11Z)); CL(14:1(9Z)/15:1(9Z)/16:0/23:1(9Z)); CL(14:1(9Z)/15:1(9Z)/16:0/25:0); CL(14:1(9Z)/15:1(9Z)/16:0/25:1(11Z)); CL(14:1(9Z)/15:1(9Z)/16:0/25:1(9Z)); CL(14:1(9Z)/15:1(9Z)/16:0/27:0); CL(14:1(9Z)/15:1(9Z)/16:0/27:1(11Z)); CL(14:1(9Z)/15:1(9Z)/16:0/27:1(9Z)); CL(14:1(9Z)/15:1(9Z)/16:1(11Z)/23:1(11Z)); CL(14:1(9Z)/15:1(9Z)/16:1(11Z)/23:1(9Z)); CL(14:1(9Z)/15:1(9Z)/16:1(11Z)/25:0); CL(14:1(9Z)/15:1(9Z)/16:1(11Z)/25:1(11Z)); CL(14:1(9Z)/15:1(9Z)/16:1(11Z)/25:1(9Z)); CL(14:1(9Z)/15:1(9Z)/16:1(11Z)/27:0); CL(14:1(9Z)/15:1(9Z)/16:1(11Z)/27:1(11Z)); CL(14:1(9Z)/15:1(9Z)/16:1(11Z)/27:1(9Z)); CL(14:1(9Z)/15:1(9Z)/16:1(9Z)/23:1(11Z)); CL(14:1(9Z)/15:1(9Z)/16:1(9Z)/23:1(9Z)); CL(14:1(9Z)/15:1(9Z)/16:1(9Z)/25:0); CL(14:1(9Z)/15:1(9Z)/16:1(9Z)/25:1(11Z)); CL(14:1(9Z)/15:1(9Z)/16:1(9Z)/25:1(9Z)); CL(14:1(9Z)/15:1(9Z)/16:1(9Z)/27:0); CL(14:1(9Z)/15:1(9Z)/16:1(9Z)/27:1(11Z)); CL(14:1(9Z)/15:1(9Z)/16:1(9Z)/27:1(9Z)); CL(14:1(9Z)/15:1(9Z)/18:0/23:1(11Z)); CL(14:1(9Z)/15:1(9Z)/18:0/23:1(9Z)); CL(14:1(9Z)/15:1(9Z)/18:0/25:0); CL(14:1(9Z)/15:1(9Z)/18:0/25:1(11Z)); CL(14:1(9Z)/15:1(9Z)/18:0/25:1(9Z)); CL(14:1(9Z)/15:1(9Z)/18:1(11Z)/23:1(11Z)); CL(14:1(9Z)/15:1(9Z)/18:1(11Z)/23:1(9Z)); CL(14:1(9Z)/15:1(9Z)/18:1(11Z)/25:0); CL(14:1(9Z)/15:1(9Z)/18:1(11Z)/25:1(11Z)); CL(14:1(9Z)/15:1(9Z)/18:1(11Z)/25:1(9Z)); CL(14:1(9Z)/15:1(9Z)/18:1(9Z)/23:1(11Z)); CL(14:1(9Z)/15:1(9Z)/18:1(9Z)/23:1(9Z)); CL(14:1(9Z)/15:1(9Z)/18:1(9Z)/25:0); CL(14:1(9Z)/15:1(9Z)/18:1(9Z)/25:1(11Z)); CL(14:1(9Z)/15:1(9Z)/18:1(9Z)/25:1(9Z)); CL(14:1(9Z)/15:1(9Z)/20:0/23:1(11Z)); CL(14:1(9Z)/15:1(9Z)/20:0/23:1(9Z)); CL(14:1(9Z)/15:1(9Z)/20:1(11Z)/23:1(11Z)); CL(14:1(9Z)/15:1(9Z)/20:1(11Z)/23:1(9Z)); CL(14:1(9Z)/15:1(9Z)/20:1(13Z)/23:1(11Z)); CL(14:1(9Z)/15:1(9Z)/20:1(13Z)/23:1(9Z)); CL(14:1(9Z)/16:0/14:1(11Z)/16:0); CL(14:1(9Z)/16:0/14:1(9Z)/16:0); CL(14:1(9Z)/16:0/16:0/16:0); CL(14:1(9Z)/16:0/16:0/16:1(11Z)); CL(14:1(9Z)/16:0/16:0/16:1(9Z)); CL(14:1(9Z)/16:0/16:0/18:0); CL(14:1(9Z)/16:0/16:0/18:1(11Z)); CL(14:1(9Z)/16:0/16:0/18:1(9Z)); CL(14:1(9Z)/16:0/16:0/20:0); CL(14:1(9Z)/16:0/16:0/20:1(11Z)); CL(14:1(9Z)/16:0/16:0/20:1(13Z)); CL(14:1(9Z)/16:0/16:0/22:0); CL(14:1(9Z)/16:0/16:0/22:1(11Z)); CL(14:1(9Z)/16:0/16:0/22:1(9Z)); CL(14:1(9Z)/16:0/16:0/24:0); CL(14:1(9Z)/16:0/16:0/24:1(11Z)); CL(14:1(9Z)/16:0/16:0/24:1(9Z)); CL(14:1(9Z)/16:0/16:0/26:0); CL(14:1(9Z)/16:0/16:0/26:1(11Z)); CL(14:1(9Z)/16:0/16:0/26:1(9Z)); CL(14:1(9Z)/16:0/16:1(11Z)/16:1(11Z)); CL(14:1(9Z)/16:0/16:1(11Z)/16:1(9Z)); CL(14:1(9Z)/16:0/16:1(11Z)/18:0); CL(14:1(9Z)/16:0/16:1(11Z)/18:1(11Z)); CL(14:1(9Z)/16:0/16:1(11Z)/18:1(9Z)); CL(14:1(9Z)/16:0/16:1(11Z)/20:0); CL(14:1(9Z)/16:0/16:1(11Z)/20:1(11Z)); CL(14:1(9Z)/16:0/16:1(11Z)/20:1(13Z)); CL(14:1(9Z)/16:0/16:1(11Z)/22:0); CL(14:1(9Z)/16:0/16:1(11Z)/22:1(11Z)); CL(14:1(9Z)/16:0/16:1(11Z)/22:1(9Z)); CL(14:1(9Z)/16:0/16:1(11Z)/24:0); CL(14:1(9Z)/16:0/16:1(11Z)/24:1(11Z)); CL(14:1(9Z)/16:0/16:1(11Z)/24:1(9Z)); CL(14:1(9Z)/16:0/16:1(11Z)/26:0); CL(14:1(9Z)/16:0/16:1(11Z)/26:1(11Z)); CL(14:1(9Z)/16:0/16:1(11Z)/26:1(9Z)); CL(14:1(9Z)/16:0/16:1(9Z)/16:1(11Z)); CL(14:1(9Z)/16:0/16:1(9Z)/16:1(9Z)); CL(14:1(9Z)/16:0/16:1(9Z)/18:0); CL(14:1(9Z)/16:0/16:1(9Z)/18:1(11Z)); CL(14:1(9Z)/16:0/16:1(9Z)/18:1(9Z)); CL(14:1(9Z)/16:0/16:1(9Z)/20:0); CL(14:1(9Z)/16:0/16:1(9Z)/20:1(11Z)); CL(14:1(9Z)/16:0/16:1(9Z)/20:1(13Z)); CL(14:1(9Z)/16:0/16:1(9Z)/22:0); CL(14:1(9Z)/16:0/16:1(9Z)/22:1(11Z)); CL(14:1(9Z)/16:0/16:1(9Z)/22:1(9Z)); CL(14:1(9Z)/16:0/16:1(9Z)/24:0); CL(14:1(9Z)/16:0/16:1(9Z)/24:1(11Z)); CL(14:1(9Z)/16:0/16:1(9Z)/24:1(9Z)); CL(14:1(9Z)/16:0/16:1(9Z)/26:0); CL(14:1(9Z)/16:0/16:1(9Z)/26:1(11Z)); CL(14:1(9Z)/16:0/16:1(9Z)/26:1(9Z)); CL(14:1(9Z)/16:0/18:0/18:0); CL(14:1(9Z)/16:0/18:0/18:1(11Z)); CL(14:1(9Z)/16:0/18:0/18:1(9Z)); CL(14:1(9Z)/16:0/18:0/20:0); CL(14:1(9Z)/16:0/18:0/20:1(11Z)); CL(14:1(9Z)/16:0/18:0/20:1(13Z)); CL(14:1(9Z)/16:0/18:0/22:0); CL(14:1(9Z)/16:0/18:0/22:1(11Z)); CL(14:1(9Z)/16:0/18:0/22:1(9Z)); CL(14:1(9Z)/16:0/18:0/24:0); CL(14:1(9Z)/16:0/18:0/24:1(11Z)); CL(14:1(9Z)/16:0/18:0/24:1(9Z)); CL(14:1(9Z)/16:0/18:1(11Z)/18:1(11Z)); CL(14:1(9Z)/16:0/18:1(11Z)/18:1(9Z)); CL(14:1(9Z)/16:0/18:1(11Z)/20:0); CL(14:1(9Z)/16:0/18:1(11Z)/20:1(11Z)); CL(14:1(9Z)/16:0/18:1(11Z)/20:1(13Z)); CL(14:1(9Z)/16:0/18:1(11Z)/22:0); CL(14:1(9Z)/16:0/18:1(11Z)/22:1(11Z)); CL(14:1(9Z)/16:0/18:1(11Z)/22:1(9Z)); CL(14:1(9Z)/16:0/18:1(11Z)/24:0); CL(14:1(9Z)/16:0/18:1(11Z)/24:1(11Z)); CL(14:1(9Z)/16:0/18:1(11Z)/24:1(9Z)); CL(14:1(9Z)/16:0/18:1(9Z)/18:1(11Z)); CL(14:1(9Z)/16:0/18:1(9Z)/18:1(9Z)); CL(14:1(9Z)/16:0/18:1(9Z)/20:0); CL(14:1(9Z)/16:0/18:1(9Z)/20:1(11Z)); CL(14:1(9Z)/16:0/18:1(9Z)/20:1(13Z)); CL(14:1(9Z)/16:0/18:1(9Z)/22:0); CL(14:1(9Z)/16:0/18:1(9Z)/22:1(11Z)); CL(14:1(9Z)/16:0/18:1(9Z)/22:1(9Z)); CL(14:1(9Z)/16:0/18:1(9Z)/24:0); CL(14:1(9Z)/16:0/18:1(9Z)/24:1(11Z)); CL(14:1(9Z)/16:0/18:1(9Z)/24:1(9Z)); CL(14:1(9Z)/16:0/20:0/20:0); CL(14:1(9Z)/16:0/20:0/20:1(11Z)); CL(14:1(9Z)/16:0/20:0/20:1(13Z)); CL(14:1(9Z)/16:0/20:0/22:0); CL(14:1(9Z)/16:0/20:0/22:1(11Z)); CL(14:1(9Z)/16:0/20:0/22:1(9Z)); CL(14:1(9Z)/16:0/20:1(11Z)/20:1(11Z)); CL(14:1(9Z)/16:0/20:1(11Z)/20:1(13Z)); CL(14:1(9Z)/16:0/20:1(11Z)/22:0); CL(14:1(9Z)/16:0/20:1(11Z)/22:1(11Z)); CL(14:1(9Z)/16:0/20:1(11Z)/22:1(9Z)); CL(14:1(9Z)/16:0/20:1(13Z)/20:1(11Z)); CL(14:1(9Z)/16:0/20:1(13Z)/20:1(13Z)); CL(14:1(9Z)/16:0/20:1(13Z)/22:0); CL(14:1(9Z)/16:0/20:1(13Z)/22:1(11Z)); CL(14:1(9Z)/16:0/20:1(13Z)/22:1(9Z)); CL(14:1(9Z)/16:1(11Z)/14:1(11Z)/16:1(11Z)); CL(14:1(9Z)/16:1(11Z)/14:1(11Z)/16:1(9Z)); CL(14:1(9Z)/16:1(11Z)/14:1(9Z)/16:1(11Z)); CL(14:1(9Z)/16:1(11Z)/14:1(9Z)/16:1(9Z)); CL(14:1(9Z)/16:1(11Z)/16:1(11Z)/16:1(11Z)); CL(14:1(9Z)/16:1(11Z)/16:1(11Z)/16:1(9Z)); CL(14:1(9Z)/16:1(11Z)/16:1(11Z)/18:0); CL(14:1(9Z)/16:1(11Z)/16:1(11Z)/18:1(11Z)); CL(14:1(9Z)/16:1(11Z)/16:1(11Z)/18:1(9Z)); CL(14:1(9Z)/16:1(11Z)/16:1(11Z)/20:0); CL(14:1(9Z)/16:1(11Z)/16:1(11Z)/20:1(11Z)); CL(14:1(9Z)/16:1(11Z)/16:1(11Z)/20:1(13Z)); CL(14:1(9Z)/16:1(11Z)/16:1(11Z)/22:0); CL(14:1(9Z)/16:1(11Z)/16:1(11Z)/22:1(11Z)); CL(14:1(9Z)/16:1(11Z)/16:1(11Z)/22:1(9Z)); CL(14:1(9Z)/16:1(11Z)/16:1(11Z)/24:0); CL(14:1(9Z)/16:1(11Z)/16:1(11Z)/24:1(11Z)); CL(14:1(9Z)/16:1(11Z)/16:1(11Z)/24:1(9Z)); CL(14:1(9Z)/16:1(11Z)/16:1(11Z)/26:0); CL(14:1(9Z)/16:1(11Z)/16:1(11Z)/26:1(11Z)); CL(14:1(9Z)/16:1(11Z)/16:1(11Z)/26:1(9Z)); CL(14:1(9Z)/16:1(11Z)/16:1(9Z)/16:1(11Z)); CL(14:1(9Z)/16:1(11Z)/16:1(9Z)/16:1(9Z)); CL(14:1(9Z)/16:1(11Z)/16:1(9Z)/18:0); CL(14:1(9Z)/16:1(11Z)/16:1(9Z)/18:1(11Z)); CL(14:1(9Z)/16:1(11Z)/16:1(9Z)/18:1(9Z)); CL(14:1(9Z)/16:1(11Z)/16:1(9Z)/20:0); CL(14:1(9Z)/16:1(11Z)/16:1(9Z)/20:1(11Z)); CL(14:1(9Z)/16:1(11Z)/16:1(9Z)/20:1(13Z)); CL(14:1(9Z)/16:1(11Z)/16:1(9Z)/22:0); CL(14:1(9Z)/16:1(11Z)/16:1(9Z)/22:1(11Z)); CL(14:1(9Z)/16:1(11Z)/16:1(9Z)/22:1(9Z)); CL(14:1(9Z)/16:1(11Z)/16:1(9Z)/24:0); CL(14:1(9Z)/16:1(11Z)/16:1(9Z)/24:1(11Z)); CL(14:1(9Z)/16:1(11Z)/16:1(9Z)/24:1(9Z)); CL(14:1(9Z)/16:1(11Z)/16:1(9Z)/26:0); CL(14:1(9Z)/16:1(11Z)/16:1(9Z)/26:1(11Z)); CL(14:1(9Z)/16:1(11Z)/16:1(9Z)/26:1(9Z)); CL(14:1(9Z)/16:1(11Z)/18:0/18:0); CL(14:1(9Z)/16:1(11Z)/18:0/18:1(11Z)); CL(14:1(9Z)/16:1(11Z)/18:0/18:1(9Z)); CL(14:1(9Z)/16:1(11Z)/18:0/20:0); CL(14:1(9Z)/16:1(11Z)/18:0/20:1(11Z)); CL(14:1(9Z)/16:1(11Z)/18:0/20:1(13Z)); CL(14:1(9Z)/16:1(11Z)/18:0/22:0); CL(14:1(9Z)/16:1(11Z)/18:0/22:1(11Z)); CL(14:1(9Z)/16:1(11Z)/18:0/22:1(9Z)); CL(14:1(9Z)/16:1(11Z)/18:0/24:0); CL(14:1(9Z)/16:1(11Z)/18:0/24:1(11Z)); CL(14:1(9Z)/16:1(11Z)/18:0/24:1(9Z)); CL(14:1(9Z)/16:1(11Z)/18:1(11Z)/18:1(11Z)); CL(14:1(9Z)/16:1(11Z)/18:1(11Z)/18:1(9Z)); CL(14:1(9Z)/16:1(11Z)/18:1(11Z)/20:0); CL(14:1(9Z)/16:1(11Z)/18:1(11Z)/20:1(11Z)); CL(14:1(9Z)/16:1(11Z)/18:1(11Z)/20:1(13Z)); CL(14:1(9Z)/16:1(11Z)/18:1(11Z)/22:0); CL(14:1(9Z)/16:1(11Z)/18:1(11Z)/22:1(11Z)); CL(14:1(9Z)/16:1(11Z)/18:1(11Z)/22:1(9Z)); CL(14:1(9Z)/16:1(11Z)/18:1(11Z)/24:0); CL(14:1(9Z)/16:1(11Z)/18:1(11Z)/24:1(11Z)); CL(14:1(9Z)/16:1(11Z)/18:1(11Z)/24:1(9Z)); CL(14:1(9Z)/16:1(11Z)/18:1(9Z)/18:1(11Z)); CL(14:1(9Z)/16:1(11Z)/18:1(9Z)/18:1(9Z)); CL(14:1(9Z)/16:1(11Z)/18:1(9Z)/20:0); CL(14:1(9Z)/16:1(11Z)/18:1(9Z)/20:1(11Z)); CL(14:1(9Z)/16:1(11Z)/18:1(9Z)/20:1(13Z)); CL(14:1(9Z)/16:1(11Z)/18:1(9Z)/22:0); CL(14:1(9Z)/16:1(11Z)/18:1(9Z)/22:1(11Z)); CL(14:1(9Z)/16:1(11Z)/18:1(9Z)/22:1(9Z)); CL(14:1(9Z)/16:1(11Z)/18:1(9Z)/24:0); CL(14:1(9Z)/16:1(11Z)/18:1(9Z)/24:1(11Z)); CL(14:1(9Z)/16:1(11Z)/18:1(9Z)/24:1(9Z)); CL(14:1(9Z)/16:1(11Z)/20:0/20:0); CL(14:1(9Z)/16:1(11Z)/20:0/20:1(11Z)); CL(14:1(9Z)/16:1(11Z)/20:0/20:1(13Z)); CL(14:1(9Z)/16:1(11Z)/20:0/22:0); CL(14:1(9Z)/16:1(11Z)/20:0/22:1(11Z)); CL(14:1(9Z)/16:1(11Z)/20:0/22:1(9Z)); CL(14:1(9Z)/16:1(11Z)/20:1(11Z)/20:1(11Z)); CL(14:1(9Z)/16:1(11Z)/20:1(11Z)/20:1(13Z)); CL(14:1(9Z)/16:1(11Z)/20:1(11Z)/22:0); CL(14:1(9Z)/16:1(11Z)/20:1(11Z)/22:1(11Z)); CL(14:1(9Z)/16:1(11Z)/20:1(11Z)/22:1(9Z)); CL(14:1(9Z)/16:1(11Z)/20:1(13Z)/20:1(11Z)); CL(14:1(9Z)/16:1(11Z)/20:1(13Z)/20:1(13Z)); CL(14:1(9Z)/16:1(11Z)/20:1(13Z)/22:0); CL(14:1(9Z)/16:1(11Z)/20:1(13Z)/22:1(11Z)); CL(14:1(9Z)/16:1(11Z)/20:1(13Z)/22:1(9Z)); CL(14:1(9Z)/16:1(9Z)/14:1(11Z)/16:1(11Z)); CL(14:1(9Z)/16:1(9Z)/14:1(11Z)/16:1(9Z)); CL(14:1(9Z)/16:1(9Z)/14:1(9Z)/16:1(11Z)); CL(14:1(9Z)/16:1(9Z)/14:1(9Z)/16:1(9Z)); CL(14:1(9Z)/16:1(9Z)/16:1(11Z)/16:1(11Z)); CL(14:1(9Z)/16:1(9Z)/16:1(11Z)/16:1(9Z)); CL(14:1(9Z)/16:1(9Z)/16:1(11Z)/18:0); CL(14:1(9Z)/16:1(9Z)/16:1(11Z)/18:1(11Z)); CL(14:1(9Z)/16:1(9Z)/16:1(11Z)/18:1(9Z)); CL(14:1(9Z)/16:1(9Z)/16:1(11Z)/20:0); CL(14:1(9Z)/16:1(9Z)/16:1(11Z)/20:1(11Z)); CL(14:1(9Z)/16:1(9Z)/16:1(11Z)/20:1(13Z)); CL(14:1(9Z)/16:1(9Z)/16:1(11Z)/22:0); CL(14:1(9Z)/16:1(9Z)/16:1(11Z)/22:1(11Z)); CL(14:1(9Z)/16:1(9Z)/16:1(11Z)/22:1(9Z)); CL(14:1(9Z)/16:1(9Z)/16:1(11Z)/24:0); CL(14:1(9Z)/16:1(9Z)/16:1(11Z)/24:1(11Z)); CL(14:1(9Z)/16:1(9Z)/16:1(11Z)/24:1(9Z)); CL(14:1(9Z)/16:1(9Z)/16:1(11Z)/26:0); CL(14:1(9Z)/16:1(9Z)/16:1(11Z)/26:1(11Z)); CL(14:1(9Z)/16:1(9Z)/16:1(11Z)/26:1(9Z)); CL(14:1(9Z)/16:1(9Z)/16:1(9Z)/16:1(11Z)); CL(14:1(9Z)/16:1(9Z)/16:1(9Z)/16:1(9Z)); CL(14:1(9Z)/16:1(9Z)/16:1(9Z)/18:0); CL(14:1(9Z)/16:1(9Z)/16:1(9Z)/18:1(11Z)); CL(14:1(9Z)/16:1(9Z)/16:1(9Z)/18:1(9Z)); CL(14:1(9Z)/16:1(9Z)/16:1(9Z)/20:0); CL(14:1(9Z)/16:1(9Z)/16:1(9Z)/20:1(11Z)); CL(14:1(9Z)/16:1(9Z)/16:1(9Z)/20:1(13Z)); CL(14:1(9Z)/16:1(9Z)/16:1(9Z)/22:0); CL(14:1(9Z)/16:1(9Z)/16:1(9Z)/22:1(11Z)); CL(14:1(9Z)/16:1(9Z)/16:1(9Z)/22:1(9Z)); CL(14:1(9Z)/16:1(9Z)/16:1(9Z)/24:0); CL(14:1(9Z)/16:1(9Z)/16:1(9Z)/24:1(11Z)); CL(14:1(9Z)/16:1(9Z)/16:1(9Z)/24:1(9Z)); CL(14:1(9Z)/16:1(9Z)/16:1(9Z)/26:0); CL(14:1(9Z)/16:1(9Z)/16:1(9Z)/26:1(11Z)); CL(14:1(9Z)/16:1(9Z)/16:1(9Z)/26:1(9Z)); CL(14:1(9Z)/16:1(9Z)/18:0/18:0); CL(14:1(9Z)/16:1(9Z)/18:0/18:1(11Z)); CL(14:1(9Z)/16:1(9Z)/18:0/18:1(9Z)); CL(14:1(9Z)/16:1(9Z)/18:0/20:0); CL(14:1(9Z)/16:1(9Z)/18:0/20:1(11Z)); CL(14:1(9Z)/16:1(9Z)/18:0/20:1(13Z)); CL(14:1(9Z)/16:1(9Z)/18:0/22:0); CL(14:1(9Z)/16:1(9Z)/18:0/22:1(11Z)); CL(14:1(9Z)/16:1(9Z)/18:0/22:1(9Z)); CL(14:1(9Z)/16:1(9Z)/18:0/24:0); CL(14:1(9Z)/16:1(9Z)/18:0/24:1(11Z)); CL(14:1(9Z)/16:1(9Z)/18:0/24:1(9Z)); CL(14:1(9Z)/16:1(9Z)/18:1(11Z)/18:1(11Z)); CL(14:1(9Z)/16:1(9Z)/18:1(11Z)/18:1(9Z)); CL(14:1(9Z)/16:1(9Z)/18:1(11Z)/20:0); CL(14:1(9Z)/16:1(9Z)/18:1(11Z)/20:1(11Z)); CL(14:1(9Z)/16:1(9Z)/18:1(11Z)/20:1(13Z)); CL(14:1(9Z)/16:1(9Z)/18:1(11Z)/22:0); CL(14:1(9Z)/16:1(9Z)/18:1(11Z)/22:1(11Z)); CL(14:1(9Z)/16:1(9Z)/18:1(11Z)/22:1(9Z)); CL(14:1(9Z)/16:1(9Z)/18:1(11Z)/24:0); CL(14:1(9Z)/16:1(9Z)/18:1(11Z)/24:1(11Z)); CL(14:1(9Z)/16:1(9Z)/18:1(11Z)/24:1(9Z)); CL(14:1(9Z)/16:1(9Z)/18:1(9Z)/18:1(11Z)); CL(14:1(9Z)/16:1(9Z)/18:1(9Z)/18:1(9Z)); CL(14:1(9Z)/16:1(9Z)/18:1(9Z)/20:0); CL(14:1(9Z)/16:1(9Z)/18:1(9Z)/20:1(11Z)); CL(14:1(9Z)/16:1(9Z)/18:1(9Z)/20:1(13Z)); CL(14:1(9Z)/16:1(9Z)/18:1(9Z)/22:0); CL(14:1(9Z)/16:1(9Z)/18:1(9Z)/22:1(11Z)); CL(14:1(9Z)/16:1(9Z)/18:1(9Z)/22:1(9Z)); CL(14:1(9Z)/16:1(9Z)/18:1(9Z)/24:0); CL(14:1(9Z)/16:1(9Z)/18:1(9Z)/24:1(11Z)); CL(14:1(9Z)/16:1(9Z)/18:1(9Z)/24:1(9Z)); CL(14:1(9Z)/16:1(9Z)/20:0/20:0); CL(14:1(9Z)/16:1(9Z)/20:0/20:1(11Z)); CL(14:1(9Z)/16:1(9Z)/20:0/20:1(13Z)); CL(14:1(9Z)/16:1(9Z)/20:0/22:0); CL(14:1(9Z)/16:1(9Z)/20:0/22:1(11Z)); CL(14:1(9Z)/16:1(9Z)/20:0/22:1(9Z)); CL(14:1(9Z)/16:1(9Z)/20:1(11Z)/20:1(11Z)); CL(14:1(9Z)/16:1(9Z)/20:1(11Z)/20:1(13Z)); CL(14:1(9Z)/16:1(9Z)/20:1(11Z)/22:0); CL(14:1(9Z)/16:1(9Z)/20:1(11Z)/22:1(11Z)); CL(14:1(9Z)/16:1(9Z)/20:1(11Z)/22:1(9Z)); CL(14:1(9Z)/16:1(9Z)/20:1(13Z)/20:1(11Z)); CL(14:1(9Z)/16:1(9Z)/20:1(13Z)/20:1(13Z)); CL(14:1(9Z)/16:1(9Z)/20:1(13Z)/22:0); CL(14:1(9Z)/16:1(9Z)/20:1(13Z)/22:1(11Z)); CL(14:1(9Z)/16:1(9Z)/20:1(13Z)/22:1(9Z)); CL(14:1(9Z)/18:0/14:1(11Z)/18:0); CL(14:1(9Z)/18:0/14:1(9Z)/18:0); CL(14:1(9Z)/18:0/18:0/18:0); CL(14:1(9Z)/18:0/18:0/18:1(11Z)); CL(14:1(9Z)/18:0/18:0/18:1(9Z)); CL(14:1(9Z)/18:0/18:0/20:0); CL(14:1(9Z)/18:0/18:0/20:1(11Z)); CL(14:1(9Z)/18:0/18:0/20:1(13Z)); CL(14:1(9Z)/18:0/18:0/22:0); CL(14:1(9Z)/18:0/18:0/22:1(11Z)); CL(14:1(9Z)/18:0/18:0/22:1(9Z)); CL(14:1(9Z)/18:0/18:1(11Z)/18:1(11Z)); CL(14:1(9Z)/18:0/18:1(11Z)/18:1(9Z)); CL(14:1(9Z)/18:0/18:1(11Z)/20:0); CL(14:1(9Z)/18:0/18:1(11Z)/20:1(11Z)); CL(14:1(9Z)/18:0/18:1(11Z)/20:1(13Z)); CL(14:1(9Z)/18:0/18:1(11Z)/22:0); CL(14:1(9Z)/18:0/18:1(11Z)/22:1(11Z)); CL(14:1(9Z)/18:0/18:1(11Z)/22:1(9Z)); CL(14:1(9Z)/18:0/18:1(9Z)/18:1(11Z)); CL(14:1(9Z)/18:0/18:1(9Z)/18:1(9Z)); CL(14:1(9Z)/18:0/18:1(9Z)/20:0); CL(14:1(9Z)/18:0/18:1(9Z)/20:1(11Z)); CL(14:1(9Z)/18:0/18:1(9Z)/20:1(13Z)); CL(14:1(9Z)/18:0/18:1(9Z)/22:0); CL(14:1(9Z)/18:0/18:1(9Z)/22:1(11Z)); CL(14:1(9Z)/18:0/18:1(9Z)/22:1(9Z)); CL(14:1(9Z)/18:0/20:0/20:0); CL(14:1(9Z)/18:0/20:0/20:1(11Z)); CL(14:1(9Z)/18:0/20:0/20:1(13Z)); CL(14:1(9Z)/18:0/20:1(11Z)/20:1(11Z)); CL(14:1(9Z)/18:0/20:1(11Z)/20:1(13Z)); CL(14:1(9Z)/18:0/20:1(13Z)/20:1(11Z)); CL(14:1(9Z)/18:0/20:1(13Z)/20:1(13Z)); CL(14:1(9Z)/18:1(11Z)/14:1(11Z)/18:1(11Z)); CL(14:1(9Z)/18:1(11Z)/14:1(11Z)/18:1(9Z)); CL(14:1(9Z)/18:1(11Z)/14:1(9Z)/18:1(11Z)); CL(14:1(9Z)/18:1(11Z)/14:1(9Z)/18:1(9Z)); CL(14:1(9Z)/18:1(11Z)/18:1(11Z)/18:1(11Z)); CL(14:1(9Z)/18:1(11Z)/18:1(11Z)/18:1(9Z)); CL(14:1(9Z)/18:1(11Z)/18:1(11Z)/20:0); CL(14:1(9Z)/18:1(11Z)/18:1(11Z)/20:1(11Z)); CL(14:1(9Z)/18:1(11Z)/18:1(11Z)/20:1(13Z)); CL(14:1(9Z)/18:1(11Z)/18:1(11Z)/22:0); CL(14:1(9Z)/18:1(11Z)/18:1(11Z)/22:1(11Z)); CL(14:1(9Z)/18:1(11Z)/18:1(11Z)/22:1(9Z)); CL(14:1(9Z)/18:1(11Z)/18:1(9Z)/18:1(11Z)); CL(14:1(9Z)/18:1(11Z)/18:1(9Z)/18:1(9Z)); CL(14:1(9Z)/18:1(11Z)/18:1(9Z)/20:0); CL(14:1(9Z)/18:1(11Z)/18:1(9Z)/20:1(11Z)); CL(14:1(9Z)/18:1(11Z)/18:1(9Z)/20:1(13Z)); CL(14:1(9Z)/18:1(11Z)/18:1(9Z)/22:0); CL(14:1(9Z)/18:1(11Z)/18:1(9Z)/22:1(11Z)); CL(14:1(9Z)/18:1(11Z)/18:1(9Z)/22:1(9Z)); CL(14:1(9Z)/18:1(11Z)/20:0/20:0); CL(14:1(9Z)/18:1(11Z)/20:0/20:1(11Z)); CL(14:1(9Z)/18:1(11Z)/20:0/20:1(13Z)); CL(14:1(9Z)/18:1(11Z)/20:1(11Z)/20:1(11Z)); CL(14:1(9Z)/18:1(11Z)/20:1(11Z)/20:1(13Z)); CL(14:1(9Z)/18:1(11Z)/20:1(13Z)/20:1(11Z)); CL(14:1(9Z)/18:1(11Z)/20:1(13Z)/20:1(13Z)); CL(14:1(9Z)/18:1(9Z)/14:1(11Z)/18:1(11Z)); CL(14:1(9Z)/18:1(9Z)/14:1(11Z)/18:1(9Z)); CL(14:1(9Z)/18:1(9Z)/14:1(9Z)/18:1(11Z)); CL(14:1(9Z)/18:1(9Z)/14:1(9Z)/18:1(9Z)); CL(14:1(9Z)/18:1(9Z)/18:1(11Z)/18:1(11Z)); CL(14:1(9Z)/18:1(9Z)/18:1(11Z)/18:1(9Z)); CL(14:1(9Z)/18:1(9Z)/18:1(11Z)/20:0); CL(14:1(9Z)/18:1(9Z)/18:1(11Z)/20:1(11Z)); CL(14:1(9Z)/18:1(9Z)/18:1(11Z)/20:1(13Z)); CL(14:1(9Z)/18:1(9Z)/18:1(11Z)/22:0); CL(14:1(9Z)/18:1(9Z)/18:1(11Z)/22:1(11Z)); CL(14:1(9Z)/18:1(9Z)/18:1(11Z)/22:1(9Z)); CL(14:1(9Z)/18:1(9Z)/18:1(9Z)/18:1(11Z)); CL(14:1(9Z)/18:1(9Z)/18:1(9Z)/18:1(9Z)); CL(14:1(9Z)/18:1(9Z)/18:1(9Z)/20:0); CL(14:1(9Z)/18:1(9Z)/18:1(9Z)/20:1(11Z)); CL(14:1(9Z)/18:1(9Z)/18:1(9Z)/20:1(13Z)); CL(14:1(9Z)/18:1(9Z)/18:1(9Z)/22:0); CL(14:1(9Z)/18:1(9Z)/18:1(9Z)/22:1(11Z)); CL(14:1(9Z)/18:1(9Z)/18:1(9Z)/22:1(9Z)); CL(14:1(9Z)/18:1(9Z)/20:0/20:0); CL(14:1(9Z)/18:1(9Z)/20:0/20:1(11Z)); CL(14:1(9Z)/18:1(9Z)/20:0/20:1(13Z)); CL(14:1(9Z)/18:1(9Z)/20:1(11Z)/20:1(11Z)); CL(14:1(9Z)/18:1(9Z)/20:1(11Z)/20:1(13Z)); CL(14:1(9Z)/18:1(9Z)/20:1(13Z)/20:1(11Z)); CL(14:1(9Z)/18:1(9Z)/20:1(13Z)/20:1(13Z)); CL(14:1(9Z)/20:0/14:1(11Z)/20:0); CL(14:1(9Z)/20:0/14:1(9Z)/20:0); CL(14:1(9Z)/20:1(11Z)/14:1(11Z)/20:1(11Z)); CL(14:1(9Z)/20:1(11Z)/14:1(11Z)/20:1(13Z)); CL(14:1(9Z)/20:1(11Z)/14:1(9Z)/20:1(11Z)); CL(14:1(9Z)/20:1(11Z)/14:1(9Z)/20:1(13Z)); CL(14:1(9Z)/20:1(13Z)/14:1(11Z)/20:1(11Z)); CL(14:1(9Z)/20:1(13Z)/14:1(11Z)/20:1(13Z)); CL(14:1(9Z)/20:1(13Z)/14:1(9Z)/20:1(11Z)); CL(14:1(9Z)/20:1(13Z)/14:1(9Z)/20:1(13Z)); CL(14:1(9Z)/22:0/14:1(11Z)/22:0)